WBP2 (WW domain binding protein 2)
Signalling relations curated in SPIKE. Organism: Homo sapiens.

- Interacts with: SEPTIN3 (IP) [PMID 16169070]; WWOX [PMID 16055720]